# Aave_3430 regulon

Organism: Polaromonas sp. JS666
Source: RegPrecise 3
Regulator type: Transcription factor
Size: 2 genes in 2 operons
Method: comparative genomics reconstruction; positions are relative to the first gene's start codon

Regulated operons:
- Bpro_2662. Site: ACAGCCACAGATGG-(11)-ACCATAACAGATGG-(8)-CCATCTGTACCGAT-(11)-TTGATTGCCTCTGT at -130 (score 18.3). Genes: Bpro_2662: hypothetical protein.
- Aave_3430. Site: ACAGAGGCAATCAA-(11)-ATCGGTACAGATGG-(8)-CCATCTGTTATGGT-(11)-CCATCTGTGGCTGT at -137 (score 15.4). Genes: Aave_3430 (Bpro_2661): Transcriptional regulator, GntR family.

Regulator family: GntR/MocR
Regulator locus tag: Bpro_2661
Regulog: Aave_3430 - Comamonadaceae
